Transport, plasma membrane (Alcohols and acids) in an organism that the file does not name
Subsystem of OptFlux repository model iWV1314, a genome-scale metabolic model of an organism that the file does not name. It holds 15 reactions.

- methanol_CH4O [extracellular] <=> methanol_CH4O [cytosol]. Methanol plasma membrane transport, no gene assigned.
- ethanol_C2H6O [extracellular] <=> ethanol_C2H6O [cytosol]. Ethanol plasma membrane transport, no gene assigned.
- succinate_C4H6O4 [extracellular] <=> succinate_C4H6O4 [cytosol]. Succinate plasma membrane transport, no gene assigned.
- pyruvate_C3H4O3 [extracellular] <=> pyruvate_C3H4O3 [cytosol]. Pyruvate plasma membrane transport, no gene assigned.
- (R)-lactate_C3H6O3 [extracellular] <=> (R)-lactate_C3H6O3 [cytosol]. Lactate plasma membrane transport, no gene assigned.
- (S)-lactate_C3H6O3 [extracellular] <=> (S)-lactate_C3H6O3 [cytosol]. L-Lactate plasma membrane transport, no gene assigned.
- formate_CH2O2 [extracellular] <=> formate_CH2O2 [cytosol]. Formate plasma membrane transport, no gene assigned.
- acetate_C2H4O2 [extracellular] <=> acetate_C2H4O2 [cytosol]. Acetate plasma membrane transport, no gene assigned.
- citrate_C6H8O7 [extracellular] <=> citrate_C6H8O7 [cytosol]. Citrate plasma membrane transport, no gene assigned.
- 2-oxoglutarate_C5H6O5 [extracellular] <=> 2-oxoglutarate_C5H6O5 [cytosol]. 2-oxoglutarate plasma membrane transport, no gene assigned.
- isocitrate_C6H8O7 [extracellular] <=> isocitrate_C6H8O7 [cytosol]. Isocitrate plasma membrane transport, no gene assigned.
- fumarate_C4H4O4 [extracellular] <=> fumarate_C4H4O4 [cytosol]. Fumarate plasma membrane transport, no gene assigned.
- (S)-malate_C4H6O5 [extracellular] <=> (S)-malate_C4H6O5 [cytosol]. Malate plasma membrane transport, no gene assigned.
- oxaloacetate_C4H4O5 [extracellular] <=> oxaloacetate_C4H4O5 [cytosol]. Oxaloacetate plasma membrane transport, no gene assigned.
- oxalate_C2H2O4 [extracellular] <=> oxalate_C2H2O4 [cytosol]. Oxalate plasma membrane transport, no gene assigned.